Signaling by Overexpressed Wild-Type EGFR in Cancer

Organism: Homo sapiens
Source: Reactome R-HSA-5638302

Signaling by EGFR is frequently activated in cancer through genomic amplification of the EGFR locus, resulting in over-expression of the wild-type protein (Wong et al. 1987).
Evidence (PubMed): 3477813

Parent pathway: Signaling by EGFR in Cancer
Sub-pathways:
- Inhibition of Signaling by Overexpressed EGFR

Members (sub-pathways included) (9): 6882, AREG, BTC, EGF, EGFR, EPGN, EREG, HBEGF, TGFA